Pathway figure: Schematic diagram showing the relevance of the Black–Leff operational model to quantification of agonist bias
Paper: A Simple Method for Quantifying Functional Selectivity and Agonist Bias. Terry Kenakin, et al. ACS Chem Neurosci. 2012 Mar 21;3(3):193-203. PMC3369801, F1

Caption: Schematic diagram showing the relevance of the Black–Leff operational model to quantification of agonist bias. The premise is based on the fact that the receptor conformation stabilized by the agonist will have a unique interaction with all signaling proteins that directly interact with it, thereby setting up the allosteric system(s) of modulator (agonist)/conduit (receptor)/guest (signaling protein). Under these circumstances, the affinity and the efficacy (the “quality” of the conformation) will be determined by the signaling protein, and this will be unique for each pathway. The magnitude of log(τ/KA) will be characteristic of both the affinity and efficacy of the agonist for a particular pathway.
